Organism: Homo sapiens
Source: CollecTRI2
Regulator class: DNA-binding transcription factor
Content: signed links from curated resources and from text mining of abstracts (ExTRI2); counts in brackets are statements of an increase or a decrease

Activated targets (5):
- EPHA7 (EPH receptor A7): ExTRI2 (2 up, 0 down); PMID 8806819
- HMX1 (H6 family homeobox 1): ExTRI2; PMID 27287804, 32649979
- MEOX1 (mesenchyme homeobox 1): ExTRI2 (3 up, 0 down); PMID 21245383
- PCP4 (Purkinje cell protein 4): ExTRI2; PMID 23671666
- TNFSF11 (TNF superfamily member 11): ExTRI2; PMID 33984197

Repressed targets (26):
- ALPI (alkaline phosphatase, intestinal): ExTRI2; PMID 29184513
- ALX4 (ALX homeobox 4): ExTRI2; PMID 16221728
- BARX1 (BARX homeobox 1): ExTRI2, GEREDB (0 up, 2 down); PMID 19653318
- BMP1 (bone morphogenetic protein 1): ExTRI2; PMID 24061537
- BMP4 (bone morphogenetic protein 4): ExTRI2, GEREDB (0 up, 2 down); PMID 19653318, 24129174
- BMP7 (bone morphogenetic protein 7): ExTRI2; PMID 24129174
- BMPR1A (bone morphogenetic protein receptor type 1A): ExTRI2; PMID 24129174
- CCND1 (cyclin D1): ExTRI2 (0 up, 2 down); PMID 29218017
- COL10A1 (collagen type X alpha 1 chain): ExTRI2; PMID 28670366
- HOXA1 (homeobox A1): ExTRI2; PMID 12412013
- IHH (Indian hedgehog signaling molecule): ExTRI2; PMID 24129174
- LHX6 (LIM homeobox 6): ExTRI2; PMID 12810588
- MMP9 (matrix metallopeptidase 9): ExTRI2 (0 up, 2 down); PMID 24243817
- MSX1 (msh homeobox 1): ExTRI2, GEREDB (0 up, 4 down); PMID 19653318, 16221728, 24129174
- NKX2-2 (NK2 homeobox 2): ExTRI2; PMID 23197710
- NKX3-2 (NK3 homeobox 2): ExTRI2, GEREDB (0 up, 3 down); PMID 16221728, 24129174
- OLIG2 (oligodendrocyte transcription factor 2): ExTRI2; PMID 23197710
- PAX9 (paired box 9): ExTRI2; PMID 24129174
- PITX1 (paired like homeodomain 1): ExTRI2 (1 up, 3 down); PMID 19653318, 12810588
- RUNX2 (RUNX family transcription factor 2): ExTRI2 (0 up, 5 down); PMID 21324897, 28670366, 29184513, 33984197, 9636074
- SIX2 (SIX homeobox 2): ExTRI2, NTNU Curated (0 up, 6 down); PMID 15634706, 20542577, 18321982, 29218017, 16221728, 19716816
- SOX6 (SRY-box transcription factor 6): ExTRI2; PMID 24129174
- SOX9 (SRY-box transcription factor 9): ExTRI2 (1 up, 2 down); PMID 9636074, 24129174
- SP7 (Sp7 transcription factor): ExTRI2; PMID 29184513
- TNFRSF11B (TNF receptor superfamily member 11b): ExTRI2; PMID 33984197
- WNT5A (Wnt family member 5A): ExTRI2; PMID 24129174

Targets with no sign in the literature, given a negative sign by the database's default rules (5):
- EYA1 (EYA transcriptional coactivator and phosphatase 1): ExTRI2; PMID 24067355
- LMO1 (LIM domain only 1): ExTRI2; PMID 17676642
- TUBA1A (tubulin alpha 1a): ExTRI2; PMID 10322642
- ROBO2 (roundabout guidance receptor 2): ExTRI2; PMID 18547144
- PTHLH (parathyroid hormone like hormone): ExTRI2; PMID 24129174

Regulator: HOXA2 (homeobox A2)
